Elevated integrin A6B4 expression is associated with venous invasion and decreased overall survival in non-small cell lung cancer
Elevated integrin α6β4 expression is associated with venous invasion and decreased overall survival in non-small cell lung cancer. Rachel L. Stewart, et al. Hum Pathol. ;54:174-183. PMC4938774, F7

In this network map, ITGB4 is connected to laminins (LAMA1, LAMB1, LAMC1, LAMA2, etc), genes in the EGFR family (EGFR, ERBB3), genes in the PI3K pathway (PIK3CA, AKT1), other integrins (ITGA6, ITGB1), stem cell markers (CD44, ITGA6) and the tetraspanin CD151.

Possible Homo sapiens genes, matched automatically to the figure's text: YWHAQ, CLCA2, PMP22, YES1, YWHAB, VIM, PIK3R2, HRAS, MST1R, LAMA1, PRKCA, EGFR, LAMA5, FYN, LAMB1, MMP7, AKT1, ATXN1, CD151, MYC, LAMC2, MAX, ZBTB17, ALOX12, DST, FOSL1, EIF6, JUNB
